Compound: Dihydrogranaticin
KEGG compound C18359

[Properties]
Formula: C22H22O10
Exact mass: 446.1213
Mol weight: 446.4041

[Pathways]
Biosynthesis of type II polyketide products (map01057)
Biosynthesis of secondary metabolites (map01110)

[Classification]
Lipids > PK  Polyketides > PK13 Aromatic polyketides > PK1303 Benzoisochromanquinones

[Cross-references]
CAS: 63999-06-4
PubChem: 124489033
ChEBI: 81705
